Gstm3 (MGI:MGI:106026)
Organism: Mus musculus
Type: Gene Ontology causal activity model

Annotated activities:
- Gstm3 has glutathione transferase activity [sequence orthology: PMID 9545290]
- Gstm3 acts causally upstream of or within cellular response to xenobiotic stimulus [direct assay: PMID 8512323]
- Gstm3 acts causally upstream of or within obsolete cellular response to organic cyclic compound [direct assay: PMID 6822548]
- Gstm3 acts causally upstream of or within response to bacterium [expression pattern: PMID 23012479]
- Gstm3 has protein homodimerization activity [sequence orthology: PMID 9545290]